Organism: Homo sapiens
Source: HGNC, mainclass

Members (5):
1. SLC24A1, SLC24A2, SLC24A3, SLC24A4, SLC24A5

Category: Solute carrier family 24